Reaction: spermidine (MNXM124) + ATP (MNXM3) + glutathione (MNXM490899) = glutathionylspermidine (MNXM1371114) + H(+) (MNXM1) + ADP (MNXM40333) + phosphate (MNXM9)
Mass and charge balanced.
Compounds:
- spermidine (MNXM124; chebi:57834), C7H22N3, charge 3, SMILES [NH3+]CCCC[NH2+]CCC[NH3+]
- ATP (MNXM3; chebi:30616), C10H12N5O13P3, charge -4, SMILES NC1=NC=NC2=C1N=CN2[C@@H]1O[C@H](COP(=O)([O-])OP(=O)([O-])OP(=O)([O-])[O-])[C@@H](O)[C@H]1O
- glutathione (MNXM490899; chebi:57925), C10H16N3O6S, charge -1, SMILES [NH3+][C@@H](CCC(=O)N[C@@H](CS)C(=O)NCC(=O)[O-])C(=O)[O-]
- glutathionylspermidine (MNXM1371114; chebi:57835), C17H36N6O5S, charge 2, SMILES [NH3+]CCCC[NH2+]CCCNC(=O)CNC(=O)[C@H](CS)NC(=O)CC[C@H]([NH3+])C(=O)[O-]
- H(+) (MNXM1; mnx:PROTON), H, charge 1, SMILES [H+]
- ADP (MNXM40333; chebi:456216), C10H12N5O10P2, charge -3, SMILES NC1=NC=NC2=C1N=CN2[C@@H]1O[C@H](COP(=O)([O-])OP(=O)([O-])[O-])[C@@H](O)[C@H]1O
- phosphate (MNXM9; chebi:43474), HO4P, charge -2, SMILES [H]OP(=O)([O-])[O-]

The same reaction in each source database:
- BiGG: ADP C10H12N5O10P2 + Glutathionylspermidine + H+ + Phosphate = ATP C10H12N5O13P3 + Reduced glutathione + Spermidine
- KEGG: ATP + Glutathione + Spermidine <=> ADP + Orthophosphate + Glutathionylspermidine
- Rhea: spermidine + glutathione + ATP = glutathionylspermidine + ADP + phosphate + H(+)
- SABIO-RK: ATP + Reduced glutathione + Spermidine = ADP + Phosphate + Glutathionylspermidine
- ModelSEED: ATP + GSH + Spermidine = ADP + Phosphate + H+ + Glutathionylspermidine
- VMH: ATP + Reduced glutathione + Spermidine => h + ADP + hydrogenphosphate + Glutathionylspermidine

Names: Glutathionylspermidine synthetase; gamma-L-glutamyl-L-cysteinyl-glycine:spermidine ligase (ADP-forming); R01917; [spermidine is numbered so that atom N-1 is in the amino group of; gamma-L-Glutamyl-L-cysteinyl-glycine:spermidine ligase (ADP-forming); gamma-L-glutamyl-L-cysteinyl-glycine:spermidine ligase (ADP-forming) [spermidine is numbered so that atom N-1 is in the amino group of the aminopropyl part of the molecule]; glutathione:spermidine ligase (ADP-forming); glutathionylspermidine synthase; the aminopropyl part of the molecule]; trypanothione synthase
EC numbers: 6.3.1.8 (glutathionylspermidine synthase); 6.3.1.9 (trypanothione synthase)
Source identifiers: BiGG GSPMDS, KEGG R01917, Rhea 21272, SABIO-RK 1971, ModelSEED rxn01403, VMH GSPMDS
MetaNetX MNXR197704
